Curated chemical-gene interactions, Comparative Toxicogenomics Database (part 2 of 2)
Organism: Rattus norvegicus

- cerebrolysin inhibits the reaction [[the compound affects dopamine metabolic process] which results in decreased abundance of Dopamine], in Hippocampus (PMID 33279466)
- cerebrolysin inhibits the reaction [[the compound affects dopamine metabolic process] which results in increased abundance of 3,4-Dihydroxyphenylacetic Acid], in Cerebral Cortex (PMID 33279466)
- cerebrolysin inhibits the reaction [[the compound affects dopamine metabolic process] which results in increased abundance of 3,4-Dihydroxyphenylacetic Acid], in Hippocampus (PMID 33279466)
- cerebrolysin inhibits the reaction [[the compound affects dopamine metabolic process] which results in increased abundance of Homovanillic Acid], in Cerebral Cortex (PMID 33279466)
- cerebrolysin inhibits the reaction [[the compound affects dopamine metabolic process] which results in increased abundance of Homovanillic Acid], in Hippocampus (PMID 33279466)
- Fluoxetine inhibits the reaction [[the compound affects dopamine metabolic process] which results in decreased abundance of Dopamine], in Cerebral Cortex (PMID 33279466)
- Fluoxetine inhibits the reaction [[the compound affects dopamine metabolic process] which results in decreased abundance of Dopamine], in Hippocampus (PMID 33279466)
- Fluoxetine inhibits the reaction [[the compound affects dopamine metabolic process] which results in increased abundance of 3,4-Dihydroxyphenylacetic Acid], in Cerebral Cortex (PMID 33279466)
- Fluoxetine inhibits the reaction [[the compound affects dopamine metabolic process] which results in increased abundance of 3,4-Dihydroxyphenylacetic Acid], in Hippocampus (PMID 33279466)
- Fluoxetine inhibits the reaction [[the compound affects dopamine metabolic process] which results in increased abundance of Homovanillic Acid], in Cerebral Cortex (PMID 33279466)
- Fluoxetine inhibits the reaction [[the compound affects dopamine metabolic process] which results in increased abundance of Homovanillic Acid], in Hippocampus (PMID 33279466)
- the compound affects dopamine metabolic process, in Hippocampus (PMID 28212939, 33279466)
- the compound affects dopamine metabolic process, in Cerebral Cortex (PMID 33279466)
- [the compound affects dopamine metabolic process] which results in decreased abundance of Dopamine, in Hippocampus (PMID 28212939, 33279466)
- [the compound affects dopamine metabolic process] which results in decreased abundance of Dopamine, in Cerebral Cortex (PMID 33279466)
- [the compound affects dopamine metabolic process] which results in increased abundance of 3,4-Dihydroxyphenylacetic Acid, in Cerebral Cortex (PMID 33279466)
- [the compound affects dopamine metabolic process] which results in increased abundance of 3,4-Dihydroxyphenylacetic Acid, in Hippocampus (PMID 33279466)
- [the compound affects dopamine metabolic process] which results in increased abundance of Homovanillic Acid, in Cerebral Cortex (PMID 33279466)
- [the compound affects dopamine metabolic process] which results in increased abundance of Homovanillic Acid, in Hippocampus (PMID 33279466)
- Glutamic Acid inhibits the reaction [zolmitriptan inhibits the reaction [the compound affects drinking behavior]] (PMID 38229316)
- [Levodopa co-treated with Carbidopa] inhibits the reaction [the compound affects drinking behavior] (PMID 38229316)
- the compound affects drinking behavior (PMID 38229316)
- zolmitriptan inhibits the reaction [the compound affects drinking behavior] (PMID 38229316)
- Glutamic Acid inhibits the reaction [zolmitriptan inhibits the reaction [the compound affects feeding behavior]] (PMID 38229316)
- [Levodopa co-treated with Carbidopa] inhibits the reaction [the compound affects feeding behavior] (PMID 38229316)
- the compound affects feeding behavior (PMID 38229316)
- zolmitriptan inhibits the reaction [the compound affects feeding behavior] (PMID 38229316)
- cerebrolysin inhibits the reaction [[the compound affects glutathione metabolic process] which results in decreased abundance of Glutathione], in Cerebral Cortex (PMID 33279466)
- cerebrolysin inhibits the reaction [[the compound affects glutathione metabolic process] which results in decreased abundance of Glutathione], in Hippocampus (PMID 33279466)
- Fluoxetine inhibits the reaction [[the compound affects glutathione metabolic process] which results in decreased abundance of Glutathione], in Cerebral Cortex (PMID 33279466)
- Fluoxetine inhibits the reaction [[the compound affects glutathione metabolic process] which results in decreased abundance of Glutathione], in Hippocampus (PMID 33279466)
- [Plant Extracts results in increased abundance of Dronabinol] inhibits the reaction [[the compound affects glutathione metabolic process] which results in decreased abundance of Glutathione], in Hippocampus (PMID 28212939)
- [[Plant Extracts results in increased abundance of Dronabinol] which co-treated with the compound] affects glutathione metabolic process, in Cerebral Cortex (PMID 28212939)
- [[[Plant Extracts results in increased abundance of Dronabinol] which co-treated with the compound] affects glutathione metabolic process] which results in increased abundance of Glutathione, in Cerebral Cortex (PMID 28212939)
- the compound affects glutathione metabolic process, in Hippocampus (PMID 28212939, 33279466)
- the compound affects glutathione metabolic process, in Cerebral Cortex (PMID 33279466)
- [the compound affects glutathione metabolic process] which results in decreased abundance of Glutathione, in Hippocampus (PMID 28212939, 33279466)
- [the compound affects glutathione metabolic process] which results in decreased abundance of Glutathione, in Cerebral Cortex (PMID 33279466)
- the compound results in increased leukocyte degranulation, in Adrenal Medulla, Chromaffin Cells (PMID 16475147)
- cerebrolysin inhibits the reaction [[the compound affects lipid catabolic process] which results in increased abundance of Malondialdehyde], in Cerebral Cortex (PMID 33279466)
- cerebrolysin inhibits the reaction [[the compound affects lipid catabolic process] which results in increased abundance of Malondialdehyde], in Hippocampus (PMID 33279466)
- Fluoxetine inhibits the reaction [[the compound affects lipid catabolic process] which results in increased abundance of Malondialdehyde], in Cerebral Cortex (PMID 33279466)
- Fluoxetine inhibits the reaction [[the compound affects lipid catabolic process] which results in increased abundance of Malondialdehyde], in Hippocampus (PMID 33279466)
- [Plant Extracts results in increased abundance of Dronabinol] promotes the reaction [[the compound affects lipid catabolic process] which results in increased abundance of Malondialdehyde], in Cerebral Cortex (PMID 28212939)
- [Plant Extracts results in increased abundance of Dronabinol] promotes the reaction [[the compound affects lipid catabolic process] which results in increased abundance of Malondialdehyde], in Hippocampus (PMID 28212939)
- the compound affects lipid catabolic process, in Cerebral Cortex (PMID 28212939, 33279466)
- the compound affects lipid catabolic process, in Hippocampus (PMID 28212939, 33279466)
- [the compound affects lipid catabolic process] which results in increased abundance of Malondialdehyde, in Cerebral Cortex (PMID 28212939, 33279466)
- [the compound affects lipid catabolic process] which results in increased abundance of Malondialdehyde, in Hippocampus (PMID 28212939, 33279466)
- cerebrolysin inhibits the reaction [the compound results in decreased locomotion involved in locomotory behavior] (PMID 33279466)
- Fluoxetine inhibits the reaction [the compound results in decreased locomotion involved in locomotory behavior] (PMID 33279466)
- the compound results in decreased locomotion involved in locomotory behavior (PMID 33279466)
- the compound results in decreased locomotory exploration behavior (PMID 28212939)
- Fish Oils inhibits the reaction [the compound results in increased membrane lipid catabolic process], in Cerebral Cortex (PMID 21161603)
- Fish Oils inhibits the reaction [the compound results in increased membrane lipid catabolic process], in Corpus Striatum (PMID 21161603)
- Plant Extracts inhibits the reaction [the compound results in increased membrane lipid catabolic process], in Brain (PMID 16444668, 19761039, 20628966)
- Quercetin inhibits the reaction [the compound results in increased membrane lipid catabolic process], in Brain (PMID 14685008)
- the compound results in increased membrane lipid catabolic process, in Brain (PMID 14685008, 16444668, 19761039)
- the compound results in increased membrane lipid catabolic process, in Corpus Striatum (PMID 19109989, 21161603)
- the compound results in increased membrane lipid catabolic process, in Cerebral Cortex (PMID 21161603)
- Glutamic Acid inhibits the reaction [zolmitriptan inhibits the reaction [the compound affects motor behavior]] (PMID 38229316)
- [Levodopa co-treated with Carbidopa] inhibits the reaction [the compound affects motor behavior] (PMID 38229316)
- the compound affects motor behavior (PMID 38229316)
- zolmitriptan inhibits the reaction [the compound affects motor behavior] (PMID 38229316)
- the compound affects nitric oxide metabolic process, in Hippocampus (PMID 28212939)
- the compound affects nitric oxide metabolic process, in Cerebral Cortex (PMID 28212939)
- [the compound affects nitric oxide metabolic process] which results in increased abundance of Nitric Oxide, in Hippocampus (PMID 28212939)
- [the compound affects nitric oxide metabolic process] which results in increased abundance of Nitric Oxide, in Cerebral Cortex (PMID 28212939)
- cerebrolysin inhibits the reaction [[the compound affects norepinephrine metabolic process] which results in decreased abundance of Norepinephrine], in Cerebral Cortex (PMID 33279466)
- cerebrolysin inhibits the reaction [[the compound affects norepinephrine metabolic process] which results in decreased abundance of Norepinephrine], in Hippocampus (PMID 33279466)
- Fluoxetine inhibits the reaction [[the compound affects norepinephrine metabolic process] which results in decreased abundance of Norepinephrine], in Cerebral Cortex (PMID 33279466)
- Fluoxetine inhibits the reaction [[the compound affects norepinephrine metabolic process] which results in decreased abundance of Norepinephrine], in Hippocampus (PMID 33279466)
- [Plant Extracts results in increased abundance of Dronabinol] inhibits the reaction [[the compound affects norepinephrine metabolic process] which results in decreased abundance of Norepinephrine], in Hippocampus (PMID 28212939)
- the compound affects norepinephrine metabolic process, in Cerebral Cortex (PMID 28212939, 33279466)
- the compound affects norepinephrine metabolic process, in Hippocampus (PMID 28212939, 33279466)
- [the compound affects norepinephrine metabolic process] which results in decreased abundance of Norepinephrine, in Cerebral Cortex (PMID 28212939, 33279466)
- [the compound affects norepinephrine metabolic process] which results in decreased abundance of Norepinephrine, in Hippocampus (PMID 28212939, 33279466)
- the compound inhibits the reaction [9-methoxy-N(2)-methylellipticinium results in increased positive regulation of cell death], in Brain (PMID 9215992)
- the compound results in decreased P-type sodium:potassium-exchanging transporter activity, in Hippocampus (PMID 28212939)
- the compound results in increased P-type sodium:potassium-exchanging transporter activity, in Cerebral Cortex (PMID 28212939)
- [the compound co-treated with Hydralazine co-treated with Hydrochlorothiazide] results in decreased regulation of blood pressure, in Cardiovascular System (PMID 3011863)
- [the compound co-treated with Hydrochlorothiazide co-treated with Hydralazine] results in decreased regulation of blood pressure, in Cardiovascular System (PMID 2996345)
- the compound inhibits the reaction [Dextroamphetamine results in increased regulation of blood pressure], in Cardiovascular System (PMID 7391984)
- the compound promotes the reaction [Dextroamphetamine results in increased regulation of blood pressure], in Cardiovascular System (PMID 7391984)
- the compound inhibits the reaction [Halothane inhibits the reaction [Thiopental results in decreased regulation of heart rate]], in Heart (PMID 8447839)
- Plant Extracts inhibits the reaction [the compound results in increased response to oxidative stress], in Brain (PMID 16444668, 19761039, 20628966)
- Quercetin inhibits the reaction [the compound results in increased response to oxidative stress], in Brain (PMID 14685008)
- the compound inhibits the reaction [Rotenone results in increased response to oxidative stress], in PC12 Cells (PMID 15659109)
- the compound promotes the reaction [Rotenone results in increased response to oxidative stress], in PC12 Cells (PMID 18579341)
- the compound results in increased response to oxidative stress, in Brain (PMID 14685008, 16444668, 19761039)
- the compound results in increased response to oxidative stress, in Kidney (PMID 19952499)
- the compound results in increased response to oxidative stress, in Corpus Striatum (PMID 17478054)
- the compound results in increased response to oxidative stress, in Prefrontal Cortex (PMID 17478054)
- [Rotenone co-treated with Selegiline co-treated with the compound] results in increased response to oxidative stress, in PC12 Cells (PMID 15659109)
- Thioctic Acid inhibits the reaction [the compound results in increased response to oxidative stress], in Corpus Striatum (PMID 17478054)
- cerebrolysin inhibits the reaction [[the compound affects serotonin metabolic process] which results in decreased abundance of Serotonin], in Cerebral Cortex (PMID 33279466)
- cerebrolysin inhibits the reaction [[the compound affects serotonin metabolic process] which results in decreased abundance of Serotonin], in Hippocampus (PMID 33279466)
- cerebrolysin inhibits the reaction [[the compound affects serotonin metabolic process] which results in increased abundance of Hydroxyindoleacetic Acid], in Cerebral Cortex (PMID 33279466)
- cerebrolysin inhibits the reaction [[the compound affects serotonin metabolic process] which results in increased abundance of Hydroxyindoleacetic Acid], in Hippocampus (PMID 33279466)
- Fluoxetine inhibits the reaction [[the compound affects serotonin metabolic process] which results in decreased abundance of Serotonin], in Cerebral Cortex (PMID 33279466)
- Fluoxetine inhibits the reaction [[the compound affects serotonin metabolic process] which results in decreased abundance of Serotonin], in Hippocampus (PMID 33279466)
- Fluoxetine inhibits the reaction [[the compound affects serotonin metabolic process] which results in increased abundance of Hydroxyindoleacetic Acid], in Cerebral Cortex (PMID 33279466)
- Fluoxetine inhibits the reaction [[the compound affects serotonin metabolic process] which results in increased abundance of Hydroxyindoleacetic Acid], in Hippocampus (PMID 33279466)
- the compound affects serotonin metabolic process, in Cerebral Cortex (PMID 28212939, 33279466)
- the compound affects serotonin metabolic process, in Hippocampus (PMID 28212939, 33279466)
- [the compound affects serotonin metabolic process] which results in decreased abundance of Serotonin, in Cerebral Cortex (PMID 28212939, 33279466)
- [the compound affects serotonin metabolic process] which results in decreased abundance of Serotonin, in Hippocampus (PMID 28212939, 33279466)
- [the compound affects serotonin metabolic process] which results in increased abundance of Hydroxyindoleacetic Acid, in Cerebral Cortex (PMID 33279466)
- [the compound affects serotonin metabolic process] which results in increased abundance of Hydroxyindoleacetic Acid, in Hippocampus (PMID 33279466)
- Amphetamine affects the reaction [the compound affects vasoconstriction], in Mesentery (PMID 5441791)
- [Brimonidine Tartrate co-treated with the compound] promotes the reaction [Potassium Chloride results in increased vasoconstriction], in Tail, Arteries (PMID 1678717)
- Idazoxan inhibits the reaction [[Brimonidine Tartrate co-treated with the compound] promotes the reaction [Potassium Chloride results in increased vasoconstriction]], in Tail, Arteries (PMID 1678717)
- Nitrendipine inhibits the reaction [[talipexole co-treated with the compound] results in increased vasoconstriction], in Blood Vessels (PMID 2861275)
- the compound affects vasoconstriction, in Mesentery (PMID 5441791)
- the compound inhibits the reaction [Potassium Chloride results in increased vasoconstriction], in Tail, Arteries (PMID 1678717)
- the compound promotes the reaction [Dinoprostone promotes the reaction [Methoxamine results in increased vasoconstriction]], in Mesenteric Arteries (PMID 7470747)
- the compound promotes the reaction [Dinoprostone promotes the reaction [Norepinephrine results in increased vasoconstriction]], in Mesenteric Arteries (PMID 7470747)
- the compound promotes the reaction [Dinoprost promotes the reaction [Methoxamine results in increased vasoconstriction]], in Mesenteric Arteries (PMID 7470747)
- the compound promotes the reaction [Dinoprost promotes the reaction [Norepinephrine results in increased vasoconstriction]], in Mesenteric Arteries (PMID 7470747)
- [the compound results in decreased secretion of Norepinephrine] which results in decreased vasoconstriction, in Intestine, Large (PMID 3360262)
- [talipexole co-treated with the compound] results in increased vasoconstriction, in Blood Vessels (PMID 2861275)

Compound: Reserpine (MeSH D012110)
